# nos to yflK operon

Organism: Bacillus subtilis 168
Source: SubtiWiki

Genes in order:
1. nos (BSU_07630): nitric-oxide synthase
2. yflK (BSU_07650): unknown
